mapk14a (ZFIN:ZDB-GENE-010202-2)
GO-CAM causal activity model. Organism: Danio rerio.

Annotated activities:
- mapk14a acts causally upstream of or within regulation of protein stability [mutant phenotype: PMID 21159776]
- mapk14a acts causally upstream of or within regulation of collateral sprouting in absence of injury [mutant phenotype: PMID 24385488]
- mapk14a acts causally upstream of or within somitogenesis [mutant phenotype: PMID 21159776]